A compound

## Properties
* Formula: C15H24
* Exact mass: 204.1878
* Mol weight: 204.35

## Classification
* Lipids > PR  Prenol lipids > PR01 Isoprenoids > PR0103 C15 isoprenoids (sesquiterpenes) > PR010333 Cadinane sesquiterpenoids
* Phytochemical compounds > Terpenoids > Sesquiterpenoids (C15) > Cadinanes

Name of this compound: beta-Cadinene
KEGG compound C09625

## Cross-references
* CAS: 523-47-7
* PubChem: 11815
* ChEBI: 27723
* LIPIDMAPS: LMPR0103330003
* KNApSAcK: C00003106
* NIKKAJI: J6.632J
